MNXR165608: UDP-N-acetylglucosamine--lysosomal-enzyme N-acetylglucosaminephosphotransferase

Reaction: N(4)-[alpha-D-mannosyl-(1->2)-alpha-D-mannosyl-(glycan)]-L-asparaginyl-[protein] + UDP-N-acetyl-alpha-D-glucosamine = N(4)-[6-(N-acetyl-alpha-D-glucosaminyl-1-phospho)-alpha-D-mannosyl-(1->2)-alpha-D-mannosyl-(glycan)]-L-asparaginyl-[protein] + UMP
Not balanced or not checked.
Compounds:
- N(4)-[alpha-D-mannosyl-(1->2)-alpha-D-mannosyl-(glycan)]-L-asparaginyl-[protein] (MNXM1090908; rheaG:14507)
- UDP-N-acetyl-alpha-D-glucosamine (MNXM1104529; chebi:57705), C17H25N3O17P2, charge -2, SMILES CC(=O)N[C@H]1[C@@H](OP(=O)([O-])OP(=O)([O-])OC[C@H]2O[C@@H](N3C=CC(=O)NC3=O)[C@H](O)[C@@H]2O)O[C@H](CO)[C@@H](O)[C@@H]1O
- N(4)-[6-(N-acetyl-alpha-D-glucosaminyl-1-phospho)-alpha-D-mannosyl-(1->2)-alpha-D-mannosyl-(glycan)]-L-asparaginyl-[protein] (MNXM1090909; rheaG:14508)
- UMP (MNXM1104823; chebi:57865), C9H11N2O9P, charge -2, SMILES O=C1C=CN([C@@H]2O[C@H](COP(=O)([O-])[O-])[C@@H](O)[C@H]2O)C(=O)N1
EC numbers: 2.7.8.17 (UDP-N-acetylglucosamine--lysosomal-enzyme N-acetylglucosaminephosphotransferase)

The same reaction in each source database:
- Rhea 13581: N(4)-[alpha-D-mannosyl-(1->2)-alpha-D-mannosyl-(glycan)]-L-asparaginyl-[protein] + UDP-N-acetyl-alpha-D-glucosamine = N(4)-[6-(N-acetyl-alpha-D-glucosaminyl-1-phospho)-alpha-D-mannosyl-(1->2)-alpha-D-mannosyl-(glycan)]-L-asparaginyl-[protein] + UMP + H(+)
